Reaction: dodecanoyl-CoA + H2O = H(+) + dodecanoate + CoA
Mass and charge balanced.

The same reaction in each source database:
- BiGG: Coenzyme A + Dodecanoate (n-C12:0) + H+ = Dodecanoyl-CoA (n-C12:0CoA) + H2O H2O
- MetaCyc: lauroyl-CoA + H2O => H+ + laurate + coenzyme A
- Rhea: dodecanoyl-CoA + H2O = dodecanoate + CoA + H(+)
- SABIO-RK: H2O + Lauroyl-CoA = Coenzyme A + Dodecanoate
- ModelSEED: H2O + Lauroyl-CoA = CoA + H+ + ddca
- VMH: Water + Dodecanoyl-CoA (n-C12:0CoA) => h + Coenzyme A + laurate

Names: Fatty-acid-CoA thioesterase (dodecanoate); Peroxisomal acyl CoA thioesterase; lauroyl-CoA hydrolase; RXN-9627.c; acyl-CoA thioesterase; acyl-coa thiolase (c12:0); fatty-acid-CoA thioesterase (dodecanoate); RXN-9627.m; RXN-9627.x; palmitoyl-CoA hydrolase; acyl-CoA hydrolase
EC numbers: 3.1.2; 3.1.2.2 (palmitoyl-CoA hydrolase); 3.1.2.20 (acyl-CoA hydrolase)
Source identifiers: BiGG FACOAE120, BiGG PTE11x, MetaCyc RXN-9627, Rhea 30135, SABIO-RK 6746, ModelSEED rxn08440, ModelSEED rxn17809, ModelSEED rxn25711, VMH HMR_0189
MetaNetX MNXR190982
